Pathway: tetrahydrofolate interconversion
Organism: Burkholderia mallei (strain NCTC 10229)

Class: One-carbon metabolism

Member: Bifunctional protein FolD, gene folD (BMA10229_A3085), UniProt A2SAQ8, EC 1.5.1.5, 3.5.4.9
  (6R)-5,10-methylene-5,6,7,8-tetrahydrofolate + NADP(+) = (6R)-5,10-methenyltetrahydrofolate + NADPH [RHEA:22812]
  (6R)-5,10-methenyltetrahydrofolate + H2O = (6R)-10-formyltetrahydrofolate + H(+) [RHEA:23700]
  Function: Catalyzes the oxidation of 5,10-methylenetetrahydrofolate to 5,10-methenyltetrahydrofolate and then the hydrolysis of 5,10-methenyltetrahydrofolate to 10-formyltetrahydrofolate.
  Evidence for the pathway: by sequence model
